The (Lambda) Phage Portal Protein 5 (PPP5) Family (TC 1.W.5)
============================================================

Transporter Classification Database family. Class 1: Channels/Pores; subclass 1.W: . Superfamily: Phage Portal Protein (PPP) Superfamily. 9 transport systems.

1.W.5.1.1  The E. coli phage lambda portal protein (PPP) of 533 aas. See family description for the characteristics of this protein.
Example: PPP of E. coli phage lambda
Substrates: deoxyribonucleic acid
Protein: B (P03710) - Portal protein B - Escherichia phage lambda (Bacteriophage lambda) - Virion

1.W.5.1.2  Phage portal protein of 552 aa
Example: PPP of Pseudomonas fluorescens
Substrates: deoxyribonucleic acid
Protein: WP_154914238.1 - phage portal protein - Pseudomonas fluorescens

1.W.5.1.3  Phage portal protein [ of 528 aas and possibly C-terminal TMSs.
Example: PPP of Bradyrhizobium sp. RP6
Protein: WP_124158325 - WP_124158325.1 phage portal protein - Bradyrhizobium sp. RP6 - 3 TMS

1.W.5.1.4  Phage portal protein of 497 aa
Example: PPP of Pseudomethylobacillus aquaticus
Protein: WP_123237503.1 - phage portal protein - Pseudomethylobacillus aquaticus - 3 TMS

1.W.5.1.5  Phage portal protein of 502 aas
Example: PPP of Clostridium symbiosum
Protein: ERI79391.1 - phage portal protein, lambda family [[Clostridium] symbiosum ATCC 14940] - [Clostridium] symbiosum ATCC 14940

1.W.5.1.6  Phage portal protein of 454 aas
Example: PPP of Sulfitobacter guttiformis
Protein: KIN72663.1 - Phage portal protein, lambda family - Sulfitobacter guttiformis KCTC 32187

1.W.5.1.7  Phage portal protein of 473 aas
Example: PPP of Planctomycetes bacterium (freshwater metagenome)
Protein: RLS52148.1 - phage portal protein - Planctomycetes bacterium

1.W.5.1.8  Phage portal protein of 599 aas
Example: PPP of Candidatus Pacearchaeota archaeon (marine metagenome)
Protein: MAG24778.1 - hypothetical protein CMI47_04285 - Candidatus Pacearchaeota archaeon - 1 TMS

1.W.5.1.9  Phage portal protein of 570 aas. This protein is homologous to protein in TC subclass 1.W.7.8.
Example: PPP of Mailhella massiliensis
Protein: WP_077072253.1 - phage portal protein - Mailhella massiliensis